Text mining of the figure suggests these Homo sapiens genes: PDP1

Caption: Tocopherol biosynthetic pathway. This figure represents the enzymatic reactions and intermediates that are involved in tocopherol synthesis. 1, HPPD. 2, Homogentisate phytyl transferase (HPT). 3, 2-Methyl-6-phytyl-1,4-benzoquinone (MPBQ) methyltransferase. 4, TC. 5, γ-Tocopherol methyltransferase (γ-TMT). HPP, p-Hydroxyphenylpyruvate; HGA, homogentisic acid; SAM, S-adenosyl l-Met.
Paper: Characterization of Tocopherol Cyclases from Higher Plants and  Cyanobacteria. Evolutionary Implications for Tocopherol Synthesis and  Function. Scott E. Sattler, et al. Plant Physiol. 2003 Aug;132(4):2184-2195. PMC181302, Figure 1
Pathway figure: Tocopherol biosynthetic pathway
